EIF3IP1 (Homo sapiens): relations recorded in Comparative Toxicogenomics Database

EIF3IP1 is affected by aflatoxin B1 [PMID 27153756]; benzo[a]pyrene [PMID 27901495]; bisphenol A [PMID 31601247].